Serpina3i (MGI:MGI:2182841)
Organism: Mus musculus
Type: Gene Ontology causal activity model

Annotated activities:
- Serpina3i acts causally upstream of or within response to peptide hormone [direct assay: PMID 15795238]
- Serpina3i acts causally upstream of or within response to cytokine (occurs in bone marrow) [direct assay: PMID 15795238]